Text mining of the figure suggests these Homo sapiens genes: MIR29C, AN, TIMP3, STAT1, FOXO1

Caption: Proposed mechanistic scheme: miR-29c suppresses breast cancer by the TIMP3/STAT1/FOXO1 pathway. The expression of miR-29c was decreased in breast cancer, which leading to the elevated expression of DNMT3B that is critical for promoter methylation and decreases the expression of TIMP3. As a result, the expression of STAT1 was increased, and it inhibits the expression of FOXO1, leading to proliferation, migration, and invasion of breast cancer cells
Paper: miR-29c plays a suppressive role in breast cancer by targeting the TIMP3/STAT1/FOXO1 pathway. Wan Li, et al. Clin Epigenetics. 2018;10:64. PMC5956756, F7
Pathway figure: Proposed mechanistic scheme: miR-29c suppresses breast cancer by the TIMP3/STAT1/FOXO1 pathway
